Rhoptry discharge

Organism: Plasmodium falciparum 3D7
Source: Malaria Parasite Metabolic Pathways (MPMP)

Roles in the map and the genes that fill them:
- Fer2: PF3D7_1455600 (ferlin, putative)
- Nd6: PF3D7_0508500 (nd6 protein, putative)
- Nd9: PF3D7_1232700 (Nd9 protein)
- NdP1: PF3D7_1428400 (WD and tetratricopeptide repeats protein 1, putative)
- NdP2: PF3D7_0603800 (NdP2 protein, putative)
- RASP2: PF3D7_0210600 (cytosolically exposed rhoptry leaflet interacting protein, protein CERLI1)

Category: Cell-Cell Interactions > Invasion
